Target: EML2
Organism: Homo sapiens
Identifier: O95834
Protein name: Echinoderm microtubule-associated protein-like 2

Regulation collected from pathway and interaction resources:
FOXP3 (Forkhead box protein P3) regulates transcription of EML2 [HTRIdb; PMID 20554955]

Intercellular roles and location: intracellular, transmembrane, transmembrane predicted